MIR5192: innate immunity interactions
Curated in InnateDB. Organism: Homo sapiens.

MIR5192 interacts with POLR2F (transcriptional regulation; MIR5192 dna). chromatin immunoprecipitation assay, lymphocyte, Burkitt lymphoma cell line, PMID 23994473